# Lcat (Phosphatidylcholine-sterol acyltransferase, O35849), Rattus norvegicus

Lipid metabolism enzyme curated in SwissLipids (SLP:000001728). Curated reactions: 4.

- H2O + 1-hexadecanoyl-2-(9Z,12Z-octadecadienoyl)-sn-glycero-3-phosphocholine => H+ + (9Z,12Z)-octadecadienoate + 1-hexadecanoyl-sn-glycero-3-phosphocholine [RHEA:40812]
- 1-hexadecanoyl-2-(5Z,8Z,11Z,14Z-eicosatetraenoyl)-sn-glycero-3-phosphocholine + H2O => 1-hexadecanoyl-sn-glycero-3-phosphocholine + H+ + (5Z,8Z,11Z,14Z)-eicosatetraenoate [RHEA:40428]
- 1 cholesterol + 1 1-hexadecanoyl-2-(5Z,8Z,11Z,14Z-eicosatetraenoyl)-sn-glycero-3-phosphocholine => 1 1-hexadecanoyl-sn-glycero-3-phosphocholine + 1 (5Z,8Z,11Z,14Z-eicosatetraenoyl)-cholesterol [RHEA:53449]
- 1 cholesterol + 1 1-hexadecanoyl-2-(9Z-octadecenoyl)-sn-glycero-3-phosphocholine => 1 (9Z-octadecenoyl)-cholesterol + 1 1-hexadecanoyl-sn-glycero-3-phosphocholine [RHEA:53457]